Impact of amotosalen/UVA treatment on phosphoproteome signaling and platelet pathways
Increase of Phosphoprotein Expressions in Amotosalen/UVA-Treated Platelet Concentrates. Charlotte Muret, et al. Transfus Med Hemother. 2024 Apr;51(2). PMC10996061, F2

Impact of amotosalen/UVA treatment on phosphoproteome signaling and platelet pathways. The treatment clearly upregulated the MAPK signaling pathway and inhibited the myosin light chain (MLC) protein involved in regulation of actin cytoskeleton. Each phosphosite is represented in specific color based on the significance, red for upregulation and blue for downregulation after treatment, as defined in Fig. 1. Unknown: impact of the expression on protein activation is unknown, but the phosphosite is known

Possible Homo sapiens genes, matched automatically to the figure's text: MAP3K5, MAP2K3, MAPKAPK2, HSPB1, PAK2, SRC
